MNXR143410: Glycerol techoic acid synthesis (D-ala, n=25)

Reaction: UDP-N-acetyl-alpha-D-mannosamine (MNXM1101258) + 25 D-alanine (MNXM1105731) + 25 ATP (MNXM3) + 25 CDP-glycerol (MNXM740148) = UDP (MNXM1102128) + 25 CMP (MNXM1103302) + 25 diphosphate (MNXM11) + Glycerol teichoic acid (n=25), unlinked, D-ala (specific CL) (MNXM148269) + 25 AMP (MNXM728294)
Not balanced or not checked.

The same reaction in each source database:
- BiGG TECAS_CL (Glycerol techoic acid synthesis (D-ala, n=25)): 25 AMP C10H12N5O7P + 25 CMP C9H12N3O8P + 26 H+ + 25 Diphosphate + UDP C9H11N2O12P2 + Glycerol teichoic acid (n=25), unlinked, D-ala (specific CL) = 25 D-Alanine + 25 ATP C10H12N5O13P3 + UDP-N-acetyl-D-mannosamine + 25 CDPglycerol C12H19N3O13P2
